After CNPs enter cells through endocytosis, they induce the expression of TNFA and BMP2
Mechanism of influence of calcified nanoparticles in the development of calcified diseases (Review). Shijian Li, et al. Biomed Rep. 2025 Jun;22(6). PMC12046282, F1

After CNPs enter cells through endocytosis, they induce the expression of TNF-α and BMP2. Specifically, TNF-α enhances RUNX2 expression by regulating the transcription factors MSX2 and AP-1, while BMP-2 activates the XBP1 signaling pathway, both contributing to osteogenic differentiation. Additionally, CNPs stimulate ROS production, which activates STAT3 and other pathways, further promoting osteogenic differentiation. On the other hand, CNPs can disrupt cell membrane stability, alkalize lysosomes, and stimulate mitochondria to produce excessive ROS, leading to damage in cellular structures such as the cell membrane, mitochondria, and lysosomes. The generated ROS not only activate the NLRP3 inflammasome and initiate the NF-κB signaling pathway, causing inflammatory damage, but also trigger autophagy and apoptosis via the ROS-JNK signaling pathway. During apoptosis, CNPs facilitate the aggregation of Ca2+ from the cytoplasm, mitochondria, and extracellular matrix, forming a calcification core. Apoptotic cells release matrix vesicles containing CNPs, which damage surrounding cells, expand the inflammatory response, and promote continuous expansion of the calcification core, ultimately resulting in pathological calcification. CNPs, calcified nanoparticles; RUNX2, dwarf-related transcription factor 2; MSX2, homeobox transcription factor muscle segment homeobox 2; AP-1, activator protein 1; XBP1, X-box binding protein 1; STAT3, signal transducer and activator of transcription 3; ROS, reactive oxygen species; NLRP3, NLR family pyrin domain containing 3; BMP2, bone morphogenic protein 2

Text mining of the figure suggests these Homo sapiens genes: BMP2, XBP1, STAT3, NLRP3
